# CoQ biosynthetic complex
Type: complex
Organism: Homo sapiens
Identifier: SIGNOR-C591
Members: COQ5, COQ3, COQ4, COQ7, COQ9, COQ6

Targets:
1. CoQ biosynthetic complex (complex) up-regulates the quantity of coenzyme Q10 (small molecule) by chemical modification. PMID 38425362